Regulon: Rex regulon
Organism: Streptomyces coelicolor A3(2)
Source: RegPrecise 3
Regulator type: Transcription factor
Regulation mode: repressor
Size: 41 genes in 10 operons
Method: comparative genomics reconstruction; positions are relative to the first gene's start codon
Biological process: Energy metabolism
Effector: NADH
Regulator family: Rex
Regulator locus tag: SCO3320
Regulog: Rex - Actinomycetales

Regulated operons:
Operon nuoA-nuoB-nuoCD-nuoCD-nuoE-nuoF-nuoG-nuoH-nuoI-nuoJ-nuoK-nuoL-nuoM-nuoN
  Site: TTGTGACCTGCTTCACAT at -124 (score 5)
  nuoA (SCO4562): NADH ubiquinone oxidoreductase chain A (EC 1.6.5.3)
  nuoB (SCO4563): NADH-ubiquinone oxidoreductase chain B (EC 1.6.5.3)
  nuoCD (SCO4564): NADH-ubiquinone oxidoreductase chain C, chainD (EC 1.6.5.3)
  nuoCD (SCO4565): NADH-ubiquinone oxidoreductase chain C, chainD (EC 1.6.5.3)
  nuoE (SCO4566): NADH-ubiquinone oxidoreductase chain E (EC 1.6.5.3)
  nuoF (SCO4567): NADH-ubiquinone oxidoreductase chain F (EC 1.6.5.3)
  nuoG (SCO4568): NADH-ubiquinone oxidoreductase chain G (EC 1.6.5.3)
  nuoH (SCO4569): NADH-ubiquinone oxidoreductase chain H (EC 1.6.5.3)
  nuoI (SCO4570): NADH-quinone oxidoreductase, chain I
  nuoJ (SCO4571): NADH-ubiquinone oxidoreductase chain J (EC 1.6.5.3)
  nuoK (SCO4572): NADH-ubiquinone oxidoreductase chain K (EC 1.6.5.3)
  nuoL (SCO4573): NADH-ubiquinone oxidoreductase chain L (EC 1.6.5.3)
  nuoM (SCO4574): NADH-ubiquinone oxidoreductase chain M (EC 1.6.5.3)
  nuoN (SCO4575): NADH-ubiquinone oxidoreductase chain N (EC 1.6.5.3)
Operon whiB
  Site: TCGTGAAAGCGTTCACAT at -61 (score 5.9)
  whiB (SCO5240): WhiB-family transcriptional regulator involved in differentiation and sporulation
Operon SCO3101-mazG-cyp16
  Site: TTGTGCACCGTCGCACAA at -37 (score 4.5)
  SCO3101: putative lipoprotein
  mazG (SCO3100): Nucleoside triphosphate pyrophosphohydrolase MazG
  cyp16 (SCO3099): putative cytochrome P450 hydroxylase
Operon ndh
  Site: TTGTGAAGGGGCGCACGA at -136 (score 4.6)
  ndh (SCO3092): NADH dehydrogenase (EC 1.6.99.3)
Operon hppA
  Site: AAGTGAATTCATTCACGA at -224 (score 5)
  hppA (SCO3547): Pyrophosphate-energized proton pump (EC 3.6.1.1)
Operon rex-hemA-hemC-hemD
  Site: TTGTGCACGCGTTCACAA at -97 (score 5.8)
  rex (SCO3320): Redox-sensitive transcriptional regulator Rex
  hemA (SCO3319): Glutamyl-tRNA reductase (EC 1.2.1.70)
  hemC (SCO3318): Porphobilinogen deaminase (EC 2.5.1.61)
  hemD (SCO3317): Uroporphyrinogen-III methyltransferase (EC 2.1.1.107) / Uroporphyrinogen-III synthase (EC 4.2.1.75)
Operon resA-ccdA-resB-resC
  Site: ATGCGAAACTTTTCACAT at -16 (score 4.9)
  resA (SCO4472): Thiol:disulfide oxidoreductase related to ResA
  ccdA (SCO4473): Cytochrome c-type biogenesis protein CcdA (DsbD analog)
  resB (SCO4474): Ccs1/ResB-related putative cytochrome C-type biogenesis protein
  resC (SCO4475): Cytochrome c-type biogenesis protein CcsA/ResC
Operon atpI-atpB-atpE-atpF-atpH-atpA-atpG-atpD-atpC
  Site: TTGTGATACGGTTCACGA at -147 (score 5)
  atpI (SCO5366): ATP synthase protein I
  atpB (SCO5367): ATP synthase A chain (EC 3.6.3.14)
  atpE (SCO5368): ATP synthase C chain (EC 3.6.3.14)
  atpF (SCO5369): ATP synthase B chain (EC 3.6.3.14)
  atpH (SCO5370): ATP synthase delta chain (EC 3.6.3.14)
  atpA (SCO5371): ATP synthase alpha chain (EC 3.6.3.14)
  atpG (SCO5372): ATP synthase gamma chain (EC 3.6.3.14)
  atpD (SCO5373): ATP synthase beta chain (EC 3.6.3.14)
  atpC (SCO5374): ATP synthase epsilon chain (EC 3.6.3.14)
Operon cydA-cydB-cydCD
  Site: ATGTGAACGCGTTCACAA at -109 (score 5.9)
  cydA (SCO3945): Cytochrome d ubiquinol oxidase subunit I (EC 1.10.3.-)
  cydB (SCO3946): Cytochrome d ubiquinol oxidase subunit II (EC 1.10.3.-)
  cydCD (SCO3947): ABC transporter permease CydC / ATP-binding protein CydD
Operon SC6C5.04c
  Site: TTGTGAAAACTTTCACCC at -100 (score 4.7)
  SC6C5.04c (SCO6168): hypothetical protein SCO6168
